Kinetic measurements of one enzymatic reaction
Homo sapiens: calpain-1 (EC 3.4.22.52). Source: Development of broad-spectrum halomethyl ketone inhibitors against coronavirus main protease 3CL(pro) (PMID 18611220).
  - forward direction; inhibited by Benzyl N-[(2S)-4-chloro-1-naphthalen-2-yl-3-oxobutan-2-yl]carbamate; rate law Inhibition; 37 °C; Ki(Benzyl N-[(2S)-4-chloro-1-naphthalen-2-yl-3-oxobutan-2-yl]carbamate) 9e-06 M
  - forward direction; inhibited by Benzyl [(2S)-4-chloro-1-(4-fluorophenyl)-3-oxobutan-2-yl]carbamate; rate law Inhibition; 37 °C; Ki(Benzyl [(2S)-4-chloro-1-(4-fluorophenyl)-3-oxobutan-2-yl]carbamate) 8e-06 M
  - forward direction; inhibited by Benzyl [(2S)-4-chloro-3-oxo-1-phenyl-2-butanyl]carbamate; rate law Inhibition; 37 °C; Ki(Benzyl [(2S)-4-chloro-3-oxo-1-phenyl-2-butanyl]carbamate) 1e-05 M
  - forward direction; inhibited by tert-Butyl (3S)-5-bromo-4-oxo-3-(phenylmethoxycarbonylamino)pentanoate; rate law Inhibition; 37 °C; Ki(tert-Butyl (3S)-5-bromo-4-oxo-3-(phenylmethoxycarbonylamino)pentanoate) 1.5e-05 M
  - forward direction; inhibited by Methyl 3-((N-((benzyloxy)carbonyl)-L-valyl)amino)-5-fluoro-4-oxopentanoate; rate law Inhibition; 37 °C; Ki(Methyl 3-((N-((benzyloxy)carbonyl)-L-valyl)amino)-5-fluoro-4-oxopentanoate) 2e-05 M

Reaction: H2O + Ac-Leu-Leu-Tyr-AFC <-> 7-Amino-4-trifluoro-methylcoumarin + Ac-Leu-Leu-Tyr (SABIO-RK)